Type: small molecule
Organism: Homo sapiens

Curated causal relations that act on it:
1. Nucleolar ribonuclease P complex (complex: RPP25, RPP40, POP7, RPP14, POP4, RPP38, RPP30, RPP21, POP1, POP5) up-regulates the quantity of [this small molecule] by chemical modification.
  Evidence (PMID 30454648; Homo sapiens): Ribonuclease (RNase) P is a ubiquitous ribozyme that cleaves the 5' leader from precursor tRNAs. Here, we report cryo-electron microscopy structures of the human nuclear RNase P alone and in complex with tRNAVal. Human RNase P is a large ribonucleoprotein complex that contains 10 protein components and one catalytic RNA.
2. RNA Polymerase III (complex: POLR3A, POLR1C, POLR3G, CRCP, POLR3D, POLR1D, POLR2E, POLR2H, POLR2K, POLR2F, POLR2L, POLR3C, POLR3F, POLR3E, POLR3B, POLR3K, POLR3H) up-regulates the quantity of [this small molecule] by chemical modification.
  Evidence (PMID 27911719; Homo sapiens): RNAPIII is specialized for transcription of short, abundant nonprotein-coding RNA transcripts. In addition to all tRNAs, RNAPIII transcribes the 5S rRNA and other essential RNAs, including the U6 small nuclear RNA (snRNA), the snR52 small nucleolar RNA and the RNA components of the signal recognition particle (SRP1) and RNase P (RPR1)
3. HARS1 (Histidine--tRNA ligase, cytoplasmic) down-regulates the quantity of [this small molecule] by chemical modification.
  Evidence (PMID 10430027; Homo sapiens): Histidyl-tRNA synthetase (HisRS) is responsible for the synthesis of histidyl-transfer RNA, which is essential for the incorporation of histidine into proteins. This amino acid has uniquely moderate basic properties and is an important group in many catalytic functions of enzymes.

Regulated entity: tRNA(His)
Identifier: CHEBI:29178